Pathway: L-isoleucine biosynthesis
Organism: Streptococcus pneumoniae serotype 19F (strain G54)

Class: Amino-acid biosynthesis

Sub-pathway: L-isoleucine from 2-oxobutanoate
Step 2 of 4: Ketol-acid reductoisomerase (NADP(+)), gene ilvC (SPG_0409), UniProt B5E1Q6, EC 1.1.1.86
  (2R)-2,3-dihydroxy-3-methylbutanoate + NADP(+) = (2S)-2-acetolactate + NADPH + H(+) [RHEA:22068]
  (2R,3R)-2,3-dihydroxy-3-methylpentanoate + NADP(+) = (S)-2-ethyl-2-hydroxy-3-oxobutanoate + NADPH + H(+) [RHEA:13493]
  Cofactors: Mg(2+)
  Function: Involved in the biosynthesis of branched-chain amino acids (BCAA). Catalyzes an alkyl-migration followed by a ketol-acid reduction of (S)-2-acetolactate (S2AL) to yield (R)-2,3-dihydroxy-isovalerate. In the isomerase reaction, S2AL is rearranged via a Mg-dependent methyl migration to produce 3-hydroxy-3-methyl-2-ketobutyrate (HMKB). In the reductase reaction, this 2-ketoacid undergoes a metal-dependent reduction by NADPH to yield (R)-2,3-dihydroxy-isovalerate.
  Evidence for the pathway: by sequence model
Step 3 of 4: Dihydroxy-acid dehydratase, gene ilvD (SPG_2063), UniProt B5E3D3, EC 4.2.1.9
  (2R)-2,3-dihydroxy-3-methylbutanoate => 3-methyl-2-oxobutanoate + H2O [RHEA:24809]
  (2R,3R)-2,3-dihydroxy-3-methylpentanoate => (S)-3-methyl-2-oxopentanoate + H2O [RHEA:27694]
  Cofactors: [2Fe-2S] cluster, Mg(2+)
  Evidence for the pathway: by sequence model
